Pathway figure: Metabolic pathway of blueberries during storage
Paper: Effect of Surfactant Formula on the Film Forming Capacity, Wettability, and Preservation Properties of Electrically Sprayed Sodium Alginate Coats. Wanqing Deng, et al. Foods. 2023 Jun;12(11). PMC10252690, F5

Caption: Metabolic pathway of blueberries during storage. The substances with black frame in the figure are the differential metabolites screened in the earlier stage, and the substances without black frame are the original metabolites in the metabolic map
